# T-box(Ile) regulon

Organism: Corynebacterium efficiens YS-314
Source: RegPrecise 3
Regulator type: RNA regulatory element
Size: 1 genes in 1 operons
Method: comparative genomics reconstruction; positions are relative to the first gene's start codon

Regulated operons:
- ileS. Element: GGCGAAGGCGATGAT... at -255 (score 15). Genes: ileS (CE2043): Isoleucyl-tRNA synthetase (EC 6.1.1.5).

Biological process: Amino acid metabolism
Effector: Ile-tRNA
Regulator family: RF00230
Regulog: T-box(Ile) - Corynebacteriaceae
